Pentafunctional AROM polypeptide (ARO1, YDR127W, UniProt P08566); also called 3-dehydroquinate synthase, 3-phosphoshikimate 1-carboxyvinyltransferase, 5-enolpyruvylshikimate-3-phosphate synthase, EPSP synthase, EPSPS, Shikimate kinase, 3-dehydroquinate dehydratase, 3-dehydroquinase, Shikimate dehydrogenase

Organism: Saccharomyces cerevisiae S288C
EC: 4.2.3.4, 2.5.1.19, 2.7.1.71, 4.2.1.10, 1.1.1.25
Location: Cytoplasm
General function: Involved in 3-dehydroquinate dehydratase activity
Specific function: The AROM polypeptide catalyzes 5 consecutive enzymatic reactions in prechorismate polyaromatic amino acid biosynthesis

Reactions
3-Dehydroquinate => water + 3-Dehydroshikimic acid
7-phospho-2-dehydro-3-deoxy-D-arabino-heptonic acid => 3-Dehydroquinate + phosphate
Phosphoenolpyruvic acid + 3-Phosphoshikimic acid => phosphate + 5-O-(1-carboxyvinyl)-3-phosphoshikimic acid
NADPH + hydron + 3-Dehydroshikimic acid => NADP + Shikimic acid
Adenosine triphosphate + Shikimic acid => 3-Phosphoshikimic acid + hydron + ADP

Pathways
Phenylalanine, tyrosine and tryptophan biosynthesis (ec00400)

Metabolites
7-phospho-2-dehydro-3-deoxy-D-arabino-heptonic acid; 3-Dehydroquinate; Adenosine triphosphate; Shikimic acid; Phosphoenolpyruvic acid; 3-Phosphoshikimic acid; 5-O-(1-carboxyvinyl)-3-phosphoshikimic acid; 3-Dehydroshikimic acid; NADPH; NADP; 3-Dehydroshikimate; hydron; water; phosphate; ADP

Gene Ontology
Component: cell part; intracellular part; cytoplasm
Function: 3-dehydroquinate dehydratase activity; adenyl ribonucleotide binding; catalytic activity; ATP binding; transferase activity; oxidoreductase activity; kinase activity; oxidoreductase activity, acting on CH-OH group of donors; transferase activity, transferring phosphorus-containing groups; oxidoreductase activity, acting on the CH-OH group of donors, NAD or NADP as acceptor; lyase activity; carbon-oxygen lyase activity; hydro-lyase activity; shikimate kinase activity; binding; shikimate 5-dehydrogenase activity; transferase activity, transferring alkyl or aryl (other than methyl) groups; 3-phosphoshikimate 1-carboxyvinyltransferase activity; nucleoside binding; carbon-oxygen lyase activity, acting on phosphates; purine nucleoside binding; 3-dehydroquinate synthase activity; adenyl nucleotide binding
Process: aromatic amino acid family biosynthetic process; oxidation reduction; metabolic process; cellular amino acid biosynthetic process; cellular metabolic process; cellular amino acid and derivative metabolic process; cellular amino acid metabolic process

References
PMID 2825635, PMID 9169867, PMID 2848727, PMID 14562106